Ortholog: potassium voltage-gated channel Eag-related subfamily H member 8
KEGG ortholog K04911
Symbol: KCNH8, KV12.1

Functional classification:
* KEGG Orthology (KO) > Brite Hierarchies > Protein families: signaling and cellular processes > Ion channels
* Ion channels > Voltage-gated cation channels > Potassium channel, voltage-gated (Kv)

Genes in model organisms:
* Homo sapiens (human): KCNH8
* Mus musculus (house mouse): Kcnh8
* Drosophila melanogaster (fruit fly): Elk
* Rattus norvegicus (rat): Kcnh8
* Danio rerio (zebrafish): kcnh8, kcnh3

Cross-references:
* GO: 0005249
* TC: 1.A.1.20

References:
* Zou A et al. Distribution and functional properties of human KCNH8 (Elk1) potassium channels. Am J Physiol Cell Physiol 285:C1356-66 (2003) doi:10.1152/ajpcell.00179.2003
